Organism: Novosphingobium aromaticivorans DSM 12444
Source: RegPrecise 3
Regulator type: Transcription factor
Regulation mode: repressor
Size: 2 genes in 1 operons
Method: comparative genomics reconstruction; positions are relative to the first gene's start codon

Regulated operons:
- groS-groL. Site: CTGGCACTCTCGGGTTGAGAGTGCCAA at -61 (score 7.3). Genes: groS (Saro_0034): Heat shock protein 60 family co-chaperone GroES; groL (Saro_0035): Heat shock protein 60 family chaperone GroEL.

Regulon: HrcA regulon
Biological process: Heat shock response
Effector: Heat shock
Regulator family: HrcA
Regulator locus tag: Saro_2060
Regulog: HrcA - Sphingomonadales
